MNXR169230: reaction in the MetaNetX namespace

Reaction: D-glycero-D-manno-heptose 1-phosphate + phosphate = D-glycero-D-manno-heptose 1,7-bisphosphate + H2O
Mass and charge balanced.

The same reaction in each source database:
- Rhea 48504: D-glycero-D-manno-heptose 1,7-bisphosphate + H2O = D-glycero-D-manno-heptose 1-phosphate + phosphate
